MNXR121730: (3R)-2'-hydroxyisoflavanone reductase

Reaction: H(+) + (3R)-2'-hydroxydihydrodaidzein + NADPH = NADP(+) + (3R,4R)-7,2',4'-trihydroxyisoflavanol
Mass and charge balanced.
Compounds:
- H(+) (MNXM1; mnx:PROTON), H, charge 1, SMILES [H+]
- (3R)-2'-hydroxydihydrodaidzein (MNXM2770; metacycM:2-HYDROXY-23-DIHYDRODAIDZEIN), C15H12O5, charge 0, SMILES O=C1C2=C(C=C(O)C=C2)OC[C@H]1C1=CC=C(O)C=C1O
- NADPH (MNXM738702; chebi:57783), C21H26N7O17P3, charge -4, SMILES NC(=O)C1=CN([C@@H]2O[C@H](COP(=O)([O-])OP(=O)([O-])OC[C@H]3O[C@@H](N4C=NC5=C4N=CN=C5N)[C@H](OP(=O)([O-])[O-])[C@@H]3O)[C@@H](O)[C@H]2O)C=CC1
- NADP(+) (MNXM5; chebi:58349), C21H25N7O17P3, charge -3, SMILES NC(=O)C1=CC=C[N+]([C@@H]2O[C@H](COP(=O)([O-])OP(=O)([O-])OC[C@H]3O[C@@H](N4C=NC5=C4N=CN=C5N)[C@H](OP(=O)([O-])[O-])[C@@H]3O)[C@@H](O)[C@H]2O)=C1
- (3R,4R)-7,2',4'-trihydroxyisoflavanol (MNXM97360; chebi:142869), C15H14O5, charge 0, SMILES OC1=CC=C2C(=C1)OC[C@@H](C1=C(O)C=C(O)C=C1)[C@H]2O
EC numbers: 1.1.1.348 ((3R)-2'-hydroxyisoflavanone reductase)

The same reaction in each source database:
- MetaCyc RXN-4504: (3R,4R)-7,2',4'-trihydroxyisoflavanol + NADP+ <= (3R)-2'-hydroxydihydrodaidzein + NADPH + H+
- ModelSEED rxn45015: NADP + (3R)-3-(2,4-dihydroxyphenyl)-3,4-dihydro-2H-1-benzopyran-4,7-diol = NADPH + H+ + 2'-Hydroxydihydrodaidzein
